Candidate Homo sapiens genes, from OCR of the figure and alias matching: QPRT, PNP, NMRK1, NMRK2, NAMPT

Caption: Biosynthesis and consumption of NAD+. NAD+ is produced from the following 4 precursors: tryptophan, nicotinic acid (NA), nicotinamide riboside (NR), and nicotinamide (NAM). Through the de novo pathway, tryptophan is converted to quinolate through the kynurenine pathway. Quinolate is converted to nicotinic acid mononucleotide (NAMN) by quinolate phosphoribosyltransferase (QPRT). In addition, nicotinic acid is converted to NAMN by nicotinic acid phosphotransferase (NAPRT1). NAMN is converted to nicotinic acid adenine dinucleotide (NAAD) by nicotinamide mononucleotide adenylate transferase. Nicotinamide riboside and nicotinamide are converted to nicotinamide mononucleotide (NMN) by nicotinamide riboside kinases (NMRKs) and nicotinamide phosphotransferase (NAMPT), respectively. In addition, NR can be degraded to NAM by purine nucleoside phosphorylase (PNP). NMN is converted to NAD+ by NMN adenlyltransferase (NMNAT). NAD+ can be consumed by the following 3 classes of enzymes: sirtuins, poly(ADP-ribose) polymerases, and cADP-ribose synthetases. A byproduct of consumption is NAM, which can be recycled back to produce NAD+.
Paper: Emerging potential benefits of modulating NAD+ metabolism in cardiovascular disease. Daniel S. Matasic, et al. Am J Physiol Heart Circ Physiol. 2018 Apr 1;314(4):H839-H852. PMC5966770, F2
Pathway figure: Biosynthesis and consumption of NAD+
